daidzein
Xenopus laevis, Comparative Toxicogenomics Database, MeSH C004742

Interactions in context:
- daidzein binds to and results in increased activity of ESR1.L protein (PMID 33049310)
- daidzein binds to and results in increased activity of ESR2.L protein (PMID 33049310)
